Text mining of the figure suggests these Homo sapiens genes: STAT3, FOXP3, IL1B, SMAD4, SMAD2, SMAD3, SMAD7, LILRB1, IL10, CCL22, CD4, CCL19, CCL21, CCR7, TIGIT, CD28, CCL5, XCL1, CXCL12, CCL2

Caption: Dual immunomodulatory effects of radiotherapy on the tumor microenvironment. (a) RT upregulates TGF-β and IL-10, promoting Treg expansion via SMAD2/3, STAT3, and FoxP3, with epigenetic support. (b) RT-conditioned TAMs polarize toward an M2 phenotype via NF-κB/ROS signaling, secreting IL-10, TGF-β, and CCL22, reinforcing immunosuppression. (c) RT enhances DC activation via DAMPs and TAAs; NK-derived chemokines (CCL5, XCL1) further recruit DCs. B7–CD28 and CCR7–CCL19/21 signaling support T-cell priming and DC trafficking. (d) Tumor-derived CCL2 and CSF-1 activate STAT3 and PI3K–AKT pathways in TAMs, promoting M2 polarization and suppressive function. Panels (a) and (b) depict RT-amplified suppressive circuits, whereas (c) and (d) illustrate pro-immune pathways; the net balance governs the likelihood of distant (abscopal) control.DC, dendritic cell; ICD, immunogenic cell death; NK, natural killer; ROS, reactive oxygen species; RT, radiotherapy; TAA, tumor-associated antigens; TAM, tumor-associated macrophages
Paper: Molecular mechanisms underlying the abscopal effect induced by radiotherapy and its synergistic translational potential with immunotherapy. Xinyi Chen, et al. Ther Adv Med Oncol. 2025;17(NA). PMC12579151, F2
Pathway figure: Dual immunomodulatory effects of radiotherapy on the tumor microenvironment
